Type: complex
Organism: Homo sapiens

Targets:
1. [this complex] destabilizes messenger RNA (small molecule) by chemical modification. PMID 31320642
2. [this complex] represses the expression of NANOS1 by post transcriptional regulation. PMID 31320642
3. [this complex] represses the expression of NANOS2 by post transcriptional regulation. PMID 31320642
4. [this complex] represses the expression of NANOS3 by post transcriptional regulation. PMID 31320642
5. [this complex] represses the expression of PUM1 by post transcriptional regulation. PMID 31320642
6. [this complex] represses the expression of PUM2 by post transcriptional regulation. PMID 31320642
7. [this complex] represses the expression of RC3H1 by post transcriptional regulation. PMID 31320642
8. [this complex] represses the expression of RC3H2 by post transcriptional regulation. PMID 31320642

Regulator: CCR4-NOT complex
Identifier: SIGNOR-C439
Members: CNOT1, CNOT3, CNOT4, CNOT9, CNOT6L, TNKS1BP1, CNOT10, CNOT2, CNOT8, CNOT7, CNOT11, CNOT6